Left side:
- an N-(fatty acyl)-L-tyrosine [N-(fatty acyl)-L-tyrosine(1−)]: CHEBI:149739; formula C10H9NO4R, charge -1; SMILES *C(=O)N[C@@H](Cc1ccc(O)cc1)C(=O)[O-]
- H2O [water]: CHEBI:15377; formula H2O, charge 0; SMILES O
Right side:
- L-tyrosine [L-tyrosine zwitterion]: CHEBI:58315; formula C9H11NO3, charge 0; SMILES [NH3+][C@@H](Cc1ccc(O)cc1)C(=O)[O-]
- a fatty acid [fatty acid anion]: CHEBI:28868; formula CO2R, charge -1; SMILES *C(=O)[O-]
Reaction SMILES (left to right): *C(=O)N[C@@]([H])(CC1=CC=C(O)C=C1)C(=O)[O-].[H]O[H]>>[NH3+][C@@H](CC1=CC=C(O)C=C1)C(=O)[O-].*C(=O)[O-]
Status: approved, chemically balanced.

Literature: PMID:32271712

These participants make up RHEA:64188: an N-(fatty acyl)-L-tyrosine + H2O = L-tyrosine + a fatty acid
Gene Ontology function: GO:0004046 aminoacylase activity
Specific form of: an N-fatty-acyl-L-alpha-amino acid + H2O = an L-alpha-amino acid + a fatty acid (RHEA:52628)
General form of 1 reaction(s):
- N-(9Z-octadecenoyl)-L-tyrosine + H2O = L-tyrosine + (9Z)-octadecenoate (RHEA:64184)
